Isoathyriol
KEGG compound C10069
Also called: 6-Methoxy-1,3,7-trihydroxyxanthone

Properties
* Formula: C14H10O6
* Exact mass: 274.0477
* Mol weight: 274.22

Classification
* Lipids > PK  Polyketides > PK13 Aromatic polyketides > PK1306 Dibenzofurans, griseofulvins, dibenzopyrans and xanthones
* Phytochemical compounds > Polyketides > Pyrones > Xanthenes

Cross-references
* CAS: 59092-97-6
* PubChem: 12255
* ChEBI: 5982
* KNApSAcK: C00002956
